Curated chemical-gene interactions, Comparative Toxicogenomics Database
Organism: Homo sapiens

The compound results in increased expression of mRNA:
- CXCL8 (PMID 29594315)

The compound results in increased activity of protein:
- HIF1A (PMID 19502547)

The compound results in decreased expression of mRNA:
- IL1B (PMID 29594315)

Interactions in context:
- the compound inhibits the reaction [Metribolone results in increased activity of AR protein] (PMID 18324785)
- CYB5A protein promotes the reaction [CYP1A2 protein results in increased activity of the compound] (PMID 15728263)
- CYP1A2 protein affects the metabolism of the compound (PMID 2655891)
- CYP1A2 protein results in increased activity of the compound (PMID 15728263)
- [the compound co-treated with Ionomycin co-treated with Tetradecanoylphorbol Acetate] results in decreased expression of IFNG mRNA (PMID 29594315)
- [the compound co-treated with Ionomycin co-treated with Tetradecanoylphorbol Acetate] results in decreased expression of IL2 mRNA (PMID 29594315)

Compound: 2-anthramine (MeSH C006593)
